MNXR152978: Amidase

Reaction: 2-phenylacetamide + H2O = NH4(+) + 2-phenylacetate
Mass and charge balanced.
Compounds:
- 2-phenylacetamide (MNXM2073; chebi:16562), C8H9NO, charge 0, SMILES NC(=O)CC1=CC=CC=C1
- H2O (WATER; mnx:WATER), H2O, charge 0, SMILES [H]O[H]
- NH4(+) (MNXM729302; chebi:28938), H4N, charge 1, SMILES [H][N+]([H])([H])[H]
- 2-phenylacetate (MNXM737265; chebi:18401), C8H7O2, charge -1, SMILES O=C([O-])CC1=CC=CC=C1
EC numbers: 3.5.1.11 (penicillin amidase); 3.5.1.4 (amidase)

The same reaction in each source database:
- BiGG AMID2 (Amidase): Ammonium + Phenylacetic acid = H2O H2O + 2 Phenylacetamide C8H9NO
- BiGG AMID2_1 (Amidase): H+ + Phenylacetic acid + Ammonia = H2O H2O + 2 Phenylacetamide C8H9NO
- BiGG HMR_7756 (2-Phenylacetamide Amidohydrolase): Ammonium + Phenylacetic acid = H2O H2O + 2-Phenylacetamide
- KEGG R02540 (2-phenylacetamide amidohydrolase): 2-Phenylacetamide + H2O <=> Phenylacetic acid + Ammonia
- MetaCyc RXN-12492: 2-phenylacetamide + H2O = phenylacetate + ammonium
- Rhea 64820: 2-phenylacetamide + H2O = 2-phenylacetate + NH4(+)
- SABIO-RK 2459: H2O + 2-Phenylacetamide = NH3 + Phenylacetic acid
- ModelSEED rxn39346 (2-phenylacetamide amidohydrolase): H2O + 2-Phenylacetamide = NH3 + Phenylacetic acid
- ModelSEED rxn45395: H2O + 2-Phenylacetamide = NH4+ + Phenylacetic acid
- VMH AMID2: Water + 2-Phenylacetamide => Ammonium + phenylacetate
- VMH HMR_7756: Water + 2-Phenylacetamide => Ammonium + phenylacetate
